Organism: Homo sapiens
Source: CORUM
Cell line: Neurophils
Purification: anti tag coimmunoprecipitation; pull down
Reference: PMID 11042204

Subunits (4):
- MAPKAPK2 (MAPK activated protein kinase 2): MAP kinase-activated protein kinase 2
- HSPB1 (heat shock protein family B (small) member 1): Heat shock protein beta-1
- MAPK14 (mitogen-activated protein kinase 14): Mitogen-activated protein kinase 14
- AKT1 (AKT serine/threonine kinase 1): RAC-alpha serine/threonine-protein kinase

Complex: AKT1-HSPB1-MAPK14-MAPKAPK2 complex
AKT1 is associated with MAPK14, MAPKAPK2, and HSPB1 in neutrophils. HSPB1 dissociates from the complex upon activation.
Synonyms: p38 kinase-Akt-Hsp27-MK2 complex
Functions: signal transduction
